Text mining of the figure suggests these Homo sapiens genes: PKM, PKLR, AKT1, AKT2, AKT3, HIF1A, MYC, SLC2A1, MTOR, SLC16A4, SLC16A3, LDHA, DYNLL1, MAP1LC3A

Caption: Schematic illustration of consequences of PKM2 expression knockdown to survival and related pathway expression in kidney cancer cells. PKM2 expression knockdown inhibits the AKT/mTOR signaling pathway, thereby activating autophagy and reducing the survival of human kidney cancer cells. Red T-bars represents the inhibition or suppression and green arrows indicates activation.
Paper: Knockdown of Pyruvate Kinase M2 Inhibits Cell Proliferation, Metabolism, and Migration in Renal Cell Carcinoma. Prasanta Dey, et al. Int J Mol Sci. 2019 Nov;20(22):5622. PMC6887957, F9
Pathway figure: Schematic illustration of consequences of PKM2 expression knockdown to survival and related pathway expression in kidney cancer cells
